Text mining of the figure suggests these Homo sapiens genes: S1PR2, WNT5A, GSK3B, LRP5, CTNNB1

Caption: Model for the regulation of osteoblast/osteoclast differentiation and osteoblast/adipocyte precursor cells by S1PR2 signaling through OPG induction.A) The two different mechanisms involved in OPG induction through S1PR2/GSK-3β/ β-catenin and Wnt5a signaling pathways, indicating the inhibition of osteoclast differentiation [].B) S1PR2 signaling inhibits adipogenesis but induces osteoblastogenesis through OPG expression in precursor cells [], resulting in the inhibition of osteoclast differentiation.
Paper: Dental regenerative therapy targeting sphingosine-1-phosphate (S1P) signaling pathway in endodontics. Etsuko Matsuzaki, et al. Jpn Dent Sci Rev. 2020 Nov;56(1):127-134. PMC7567953, F3
Pathway figure: Dental regenerative therapy targeting sphingosine-1-phosphate (S1P) signaling pathway in endodontics
